MNXR175550: acyl coenzyme A reductase

Reaction: NADP(+) + a long-chain fatty aldehyde + CoA = Fatty-Acyl-CoA + NADPH
Not balanced or not checked.
Compounds:
- NADP(+) (MNXM5; chebi:58349), C21H25N7O17P3, charge -3, SMILES NC(=O)C1=CC=C[N+]([C@@H]2O[C@H](COP(=O)([O-])OP(=O)([O-])OC[C@H]3O[C@@H](N4C=NC5=C4N=CN=C5N)[C@H](OP(=O)([O-])[O-])[C@@H]3O)[C@@H](O)[C@H]2O)=C1
- a long-chain fatty aldehyde (MNXM726973; metacycM:Long-Chain-Aldehydes), C13H25O*, charge 0, SMILES [*]CCCCCCCCCCCCC=O
- CoA (MNXM727276; chebi:57287), C21H32N7O16P3S, charge -4, SMILES CC(C)(COP(=O)([O-])OP(=O)([O-])OC[C@H]1O[C@@H](N2C=NC3=C2N=CN=C3N)[C@H](O)[C@@H]1OP(=O)([O-])[O-])[C@@H](O)C(=O)NCCC(=O)NCCS
- Fatty-Acyl-CoA (MNXM729262; seedM:cpd27059), C22H31N7O17P3S*, charge -4, SMILES [*]C(=O)SCCNC(=O)CCNC(=O)[C@H](O)C(C)(C)COP(=O)([O-])OP(=O)([O-])OC[C@H]1O[C@@H](N2C=NC3=C(N)N=CN=C32)[C@H](O)[C@@H]1OP(=O)([O-])[O-]
- NADPH (MNXM738702; chebi:57783), C21H26N7O17P3, charge -4, SMILES NC(=O)C1=CN([C@@H]2O[C@H](COP(=O)([O-])OP(=O)([O-])OC[C@H]3O[C@@H](N4C=NC5=C4N=CN=C5N)[C@H](OP(=O)([O-])[O-])[C@@H]3O)[C@@H](O)[C@H]2O)C=CC1
EC numbers: 1.2.1.50 (long-chain-fatty-acyl-CoA reductase)

The same reaction in each source database:
- ModelSEED rxn20054 (acyl coenzyme A reductase; LONG-CHAIN-FATTY-ACYL-COA-REDUCTASE-RXN.c; acyl-CoA reductase; long-chain-aldehyde:NADP+ oxidoreductase (acyl-CoA-forming); long-chain-fatty-acyl-CoA reductase): NADP + CoA + Long-Chain-Aldehydes = NADPH + H+ + Fatty-Acyl-CoA
- ModelSEED rxn38166 (LONG-CHAIN-FATTY-ACYL-COA-REDUCTASE-RXN.e; acyl coenzyme A reductase; acyl-CoA reductase; long-chain-aldehyde:NADP+ oxidoreductase (acyl-CoA-forming); long-chain-fatty-acyl-CoA reductase): NADP + CoA + Long-Chain-Aldehydes = NADPH + H+ + Fatty-Acyl-CoA
- ModelSEED rxn38167 (LONG-CHAIN-FATTY-ACYL-COA-REDUCTASE-RXN.n; acyl coenzyme A reductase; acyl-CoA reductase; long-chain-aldehyde:NADP+ oxidoreductase (acyl-CoA-forming); long-chain-fatty-acyl-CoA reductase): NADP + CoA + Long-Chain-Aldehydes = NADPH + H+ + Fatty-Acyl-CoA
- ModelSEED rxn38168 (LONG-CHAIN-FATTY-ACYL-COA-REDUCTASE-RXN.x; acyl coenzyme A reductase; acyl-CoA reductase; long-chain-aldehyde:NADP+ oxidoreductase (acyl-CoA-forming); long-chain-fatty-acyl-CoA reductase): NADP + CoA + Long-Chain-Aldehydes = NADPH + H+ + Fatty-Acyl-CoA
